Pathway figure: Biosynthetic pathway leading to the sex pheromone of Agrotis segetum, modified from
Paper: Analysis of the agrotis segetum pheromone gland transcriptome in the light of Sex pheromone biosynthesis. Bao-Jian Ding, et al. BMC Genomics. 2015;16(1):711. PMC4575462, F5

Caption: Biosynthetic pathway leading to the sex pheromone of Agrotis segetum, modified from []. It starts with carboxylation of acetyl-CoA to malonyl-CoA, and then they are entered to a cycle of fatty acid synthesis and end up with common fatty acids stearate and palmitate. The ∆11 desaturase inserts a double bond in the acyl chain and then the unsaturated fatty acid is subjected to three rounds of chain-shortening by β-oxidation, forming three acyl-chains different by two carbon atoms. These acyl-chains are then reduced by fatty-acyl CoA reductase (FAR) to make fatty alcohols, which are then acetylated to acetate esters, the final A. segetum pheromones. Thick arrows represent steps are functionally assayed in heterologous systems
